Curated chemical-gene interactions, Comparative Toxicogenomics Database
Organism: Homo sapiens

The compound results in decreased expression of mRNA:
- SHBG (PMID 17992261)

The compound results in decreased expression of protein:
- SHBG (PMID 17992261)

Compound: Dietary Sucrose (MeSH D019422)
